Regulon: GanR regulon
Organism: Bacillus pumilus SAFR-032
Source: RegPrecise 3
Regulator type: Transcription factor
Regulation mode: repressor
Size: 6 genes in 2 operons
Method: comparative genomics reconstruction; positions are relative to the first gene's start codon
Biological process: Galactan utilization
Effector: Beta-galactosides
Regulator family: LacI
Regulator locus tag: BPUM_3612
Regulog: GanR - Bacillales

Regulated operons:
Operon ganR
  Site: TTTAATAAAAATATTTACTAAT at -74 (score 5.6)
  ganR (BPUM_3612): Transcriptional regulator of galactan utilization operon, LacI family
Operon ganO-ganP-ganQ-ganB-ganA
  Site: TTGAGTAAAAAATTTTACTTAA at -126 (score 6.8)
  ganO (BPUM_3613): Arabinogalactan oligomer ABC transporter, binding protein
  ganP (BPUM_3614): Arabinogalactan oligomer ABC transporter, membrane protein
  ganQ (BPUM_3615): Arabinogalactan oligomer ABC transporter, membrane protein
  ganB (BPUM_3616): Arabinogalactan endo-1,4-beta-galactosidase precursor (EC 3.2.1.89)
  ganA (BPUM_3617): Arabinogalactan type I oligomer exo-hydrolase (beta-galactosidase, lactase)
